Relations of Homo sapiens NDUFB5 in Comparative Toxicogenomics Database, through Pathway Commons
Pathway Commons computed the links between genes from records about chemicals. Many just mean that two genes share a chemical or a treatment in the cited papers.

NDUFB5 has its expression controlled by PON1 [PMID 21673326].
NDUFB5 has its state changed by AQP7 [PMID 11972053, 32406909]; AQP9 [PMID 11972053, 19341753, 32406909]; AS3MT [PMID 28537708, 32406909]; CTSL [PMID 23968587, 32406909]; GSTO1 [PMID 16930657, 32406909]; PNP [PMID 12928150, 19248796, 32406909]; SLCO1B1 [PMID 16479312, 32406909].
NDUFB5 is affected by 17beta-estradiol [PMID 23019147, 32145629]; 2,3,7,8-tetrachlorodibenzodioxine [PMID 23152189, 32109520]; acrylamide [PMID 32763439]; arsenite(3-) [PMID 32406909]; atrazine [PMID 22378314]; benzo[a]pyrene diol epoxide I [PMID 19150397]; bisphenol A [PMID 29718440, 32145629, 34186270, 34585602]; bisphenol F [PMID 34186270]; butan-1-ol [PMID 29432896]; chloropicrin [PMID 26352163]; copper(II) sulfate [PMID 19549813]; dicrotophos [PMID 28302478]; doxorubicin [PMID 26873546, 29803840]; ethanol [PMID 29432896]; isobutanol [PMID 29432896]; lipopolysaccharide [PMID 31059760]; paracetamol [PMID 25704631, 29067470, 31059760]; rotenone [PMID 18191903]; tetrahydropalmatine [PMID 20109541]; urethane [PMID 28818685]; valproic acid [PMID 25979313]; zidovudine [PMID 16894629].
NDUFB5 is in a complex with G3BP1.